Piezo2 activation in diverse cells across physiological systems
Piezo2 in Mechanosensory Biology: From Physiological Homeostasis to Disease‐Promoting Mechanisms. Zhebin Cheng, et al. Cell Prolif. 2026 Jan;59(1). PMC12774628, F3

Roles of Piezo2 activation in diverse cells across physiological systems. (a) In pulmonary neuroepithelial cells, Piezo2 activation drives foetal lung growth and this effect is mediated by upregulated ghrelin, bombesin, ɑ‐SMA and MLC2 expression [117]. (b) In enterochromaffin cells, Piezo2 activation may have dual effects, with one pathway promoting secretory cell differentiation through NOTCH signalling, and the other pathway balancing self‐renewal/proliferation through WNT signalling [20]. (c) In umbrella cells, Piezo2 activation regulates both ionotropic P2X receptors and Piezo2 channels on afferent nerve terminals through secretion of signalling molecules, ultimately resulting in appropriate micturition reflexes [22, 92, 93]. (d) In cochlear progenitor cells, activation of Piezo2 channels has been observed to affect the intracellular Ca2+/ERK1/2/KLF2 signalling cascades, ultimately leading to hair cell differentiation [98]. Created in BioRender

Candidate Homo sapiens genes, from OCR of the figure and alias matching: PIEZO2, CTNNB1, APC, KLF2
